Biosynthetic pathway to tetromadurin (SF2487/A80577), a polyether tetronate antibiotic
The biosynthetic pathway to tetromadurin (SF2487/A80577), a polyether tetronate antibiotic. Rory F. Little, et al. PLoS One. 2020;15(9):e0239054. PMC7489565, F5

(X) In the first step of tetrahydrofuran formation, MadC catalyses epoxidation of the C24-C25 and C28-C29 E double bonds. (XI) The epoxide hydrolase MadB catalyses formation of the two tetrahydrofuran rings through a cascade epoxide ring-opening; (XII) Acetylation of the C41 hydroxyl group is catalysed by Mad17. (XIII) Elimination of the acetyl group by Mad18 forms the C40-C41 exocyclic double bond. (XIV) Hydroxylation of C36 by Mad29. It is possible this hydroxylation event takes place earlier in the biosynthesis (XV) Mad10 catalyses the formation of an oxadecalin containing intermediate 10. (XVI) The equivalent oxadecalin intermediate in tetronasin biosynthesis acquired a water at C3 to form a hemiacetal []. Given the structural similarity between tetromadurin and tetronasin, it is likely the tetromadurin oxadecalin intermediate can be hydrated at C3 to form 11. (XVII) Mad31 catalyses formation of the tetrahydropyran ring and dismantles the oxadecalin ring to form 12. (XVIII) Mad30 then catalyses hydroxylation of C38, forming tetromadurin 1. Bonds/atoms have been coloured red to highlight the chemical change.
